KCTD13
Type: protein
Organism: Homo sapiens
Identifier: Q8WZ19
Protein name: BTB/POZ domain-containing adapter for CUL3-mediated RhoA degradation protein 1

Curated causal relations that act on it:
1. CUL3 (Cullin-3) up-regulates the activity of KCTD13 by binding.
  Evidence (PMID 19782033; Homo sapiens): BACURDs form ubiquitin ligase complexes, which selectively ubiquitinate RhoA, with Cul3. Our studies reveal a previously unknown mechanism for controlling RhoA degradation and regulating RhoA function in various biological contexts, which involves a Cul3/BACURD ubiquitin ligase complex.